Reaction: 2,3-dichlorophenol (MNXM14120) + a reduced two electron carrier (MNXM36) = 3-chlorophenol (MNXM6789) + chloride (MNXM735978) + Acceptor (MNXM8975)
Not balanced or not checked.
Compounds:
- 2,3-dichlorophenol (MNXM14120; metacycM:CPD-10864), C6H4Cl2O, charge 0, SMILES OC1=C(Cl)C(Cl)=CC=C1
- a reduced two electron carrier (MNXM36; metacycM:Donor-H2), H4*, charge 0, SMILES [H][*]([H])([H])[H]
- 3-chlorophenol (MNXM6789; chebi:38855), C6H5ClO, charge 0, SMILES OC1=CC(Cl)=CC=C1
- chloride (MNXM735978; chebi:17996), Cl, charge -1, SMILES [Cl-]
- Acceptor (MNXM8975; keggC:C00028)

The same reaction in each source database:
- MetaCyc: 3-chlorophenol + chloride + an oxidized electron carrier + H+ <= 2,3-dichlorophenol + a reduced two electron carrier
- ModelSEED: 2,3-DCP + Donor-H2 = H+ + Cl- + 3-Chlorophenol + Acceptor

Names: RXN-10115.c
EC numbers: 1.21.99.M3; 1.97.1.-
Source identifiers: MetaCyc RXN-10115, ModelSEED rxn20866
MetaNetX MNXR116332
